Ceftibuten
Homo sapiens, Comparative Toxicogenomics Database, MeSH D000077722

Interactions in context:
- [Zinc results in decreased activity of SLC15A1 protein] which results in decreased uptake of Ceftibuten (PMID 14567632)
- Ceftibuten inhibits the reaction [SLC22A6 protein results in increased uptake of p-Aminohippuric Acid] (PMID 16098483)
- SLC22A6 protein results in increased uptake of Ceftibuten (PMID 16098483)
- Ceftibuten inhibits the reaction [SLC22A8 protein results in increased uptake of estrone sulfate] (PMID 16098483)
- SLC22A8 protein results in increased uptake of Ceftibuten (PMID 16098483)
